SHANK2: innate immunity interactions
Curated in InnateDB. Organism: Homo sapiens.

PLCG1 interacts with SHANK2 (physical association). pull down, epithelial cell, embryonic kidney cell line, PMID 17474147; peptide array, PMID 17474147